Relations of Homo sapiens COL9A3 in Comparative Toxicogenomics Database, through Pathway Commons
Gene-to-gene relations here were derived automatically, often by joining two papers through a shared chemical. They need not mean that one gene acts on the other.

COL9A3 has its expression controlled by NOG [PMID 27188386]; TGFB1 [PMID 30165855].
COL9A3 is affected by 17beta-estradiol [PMID 22217510, 30165855]; Resveratrol [PMID 23557933]; aflatoxin B1 [PMID 30157460]; all-trans-retinoic acid [PMID 33167477]; aristolochic acid A [PMID 33212167]; benzo[a]pyrene [PMID 20106945, 27901495]; benzo[e]pyrene [PMID 30157460]; bisphenol A [PMID 30903817]; carbamazepine [PMID 25979313]; cyclosporin A [PMID 25562108]; dicrotophos [PMID 28302478]; dorsomorphin [PMID 27188386]; entinostat [PMID 26272509, 27188386]; hydrogen peroxide [PMID 20044591]; methapyrilene [PMID 30157460]; methylmercury chloride [PMID 23179753, 26272509, 27188386, 34089799]; norethisterone acetate [PMID 22217510]; panobinostat [PMID 26272509, 27188386]; silicon dioxide [PMID 25895662]; sulforaphane [PMID 31838189]; trichostatin A [PMID 24935251]; valproic acid [PMID 25979313, 28001369, 29154799].